MNXR170269: (2E,6E)-farnesyl-diphosphate diphosphate-lyase (cyclizing, 5-hydroxy-alpha-gurjunene-forming)

Reaction: diphosphate (MNXM11) + 5-hydroxy-alpha-gurjunene (MNXM745428) = (2E,6E)-farnesyl diphosphate (MNXM1363833) + H2O (WATER)
Mass and charge balanced.
Compounds:
- diphosphate (MNXM11; chebi:33019), HO7P2, charge -3, SMILES [H]OP(=O)([O-])OP(=O)([O-])[O-]
- 5-hydroxy-alpha-gurjunene (MNXM745428; chebi:138167), C15H26O, charge 0, SMILES CC1CC[C@@H]2[C@H](C)CC[C@@H]3[C@@H](C3(C)C)C12O
- (2E,6E)-farnesyl diphosphate (MNXM1363833; chebi:175763), C15H25O7P2, charge -3, SMILES CC(C)=CCC/C(C)=C/CC/C(C)=C/COP(=O)([O-])OP(=O)([O-])[O-]
- H2O (WATER; mnx:WATER), H2O, charge 0, SMILES [H]O[H]
EC numbers: 4.2.3.184 (5-hydroxy-alpha-gurjunene synthase)

The same reaction in each source database:
- KEGG R11849 ((2E,6E)-farnesyl-diphosphate diphosphate-lyase (cyclizing, 5-hydroxy-alpha-gurjunene-forming)): trans,trans-Farnesyl diphosphate + H2O <=> 5-Hydroxy-alpha-gurjunene + Diphosphate
- MetaCyc RXN-18889: (2E,6E)-farnesyl diphosphate + H2O => 5-hydroxy-alpha-gurjunene + diphosphate
- Rhea 54380: (2E,6E)-farnesyl diphosphate + H2O = 5-hydroxy-alpha-gurjunene + diphosphate
- ModelSEED rxn47338: H2O + Farnesyldiphosphate = PPi + H+ + 5-hydroxy-alpha-gurjunene
